Organism: Homo sapiens

Regulation collected from pathway and interaction resources:
1. GSK3B (Glycogen synthase kinase-3 beta) acts on [this gene product] [BioGRID, HINT, HPRD, InnateDB, IntAct, Lit-BM-17, PhosphoPoint, SPIKE; PMID 11004522, 15147888, 20596670, 17139249, 17145710]
2. AURKA (Aurora kinase A) acts on [this gene product] [HINT, HPRD, PhosphoPoint; PMID 12927815, 20596670]
3. ATM (Serine-protein kinase ATM) acts on [this gene product] [SPIKE; PMID 17525332]
4. MYC (Myc proto-oncogene protein) activates [this gene product] [SPIKE; PMID 17093053]
5. PCM1 (Pericentriolar material 1 protein) activates [this gene product] [SIGNOR; PMID 12403812]
6. PRKACA (cAMP-dependent protein kinase catalytic subunit alpha) acts on [this gene product] [HPRD, PhosphoPoint; PMID 12927815]
7. AR (Androgen receptor) regulates transcription of [this gene product] [HTRIdb; PMID 20610535]
8. hsa-miR-373-3p targets the mRNA of [this gene product] [miRecords; PMID 15685193]
9. Binding partners, no direction known: ABI1 [HPRD, SPIKE; PMID 15048123]; BICD1 [HPRD, SPIKE; PMID 17139249]; RTRAF [HPRD, Lit-BM-17, SPIKE; PMID 15147888, 17145710]

Intercellular roles and location: intracellular

Target: NIN
Identifier: Q8N4C6
Protein name: Ninein